4 reactions in ModelSEED biochemistry, ordered through shared intermediates.

1. Chorismate => Pyruvate + 4-Hydroxybenzoate
  chorismate pyruvate-lyase (4-hydroxybenzoate-forming), rxn00966; EC 4.1.3.40
2. NADPH + O2 + 2 H+ + 4-Hydroxybenzoate + HBr => 2 H2O + NADP + 3-bromo-4-hydroxybenzoate
  unnamed reaction, rxn47165
3. NADPH + O2 + 3 H+ + HBr + 3-bromo-4-hydroxybenzoate => 2 H2O + NADP + CO2 + 2,4-Dibromophenol
  unnamed reaction, rxn40969
4. NADPH + O2 + H+ + HBr + 2,4-Dibromophenol => 2 H2O + NADP + 2,4,6-Tribromophenol
  unnamed reaction, rxn48302

The MetaCyc pathway above is polybrominated phenols biosynthesis.
Classes: Halogenated Aromatic Compound Biosynthesis; Aromatic Compound Biosynthesis
Contained in: superpathway of polybrominated aromatic compound biosynthesis
Contains: 4-hydroxybenzoate biosynthesis II (bacteria)